A lipid-related gene of Danio rerio (LIPID MAPS Proteome Database).

GO function: 3-hydroxyacyl-CoA dehydrogenase activity (IEA); NAD+ binding (IEA)
GO process: fatty acid metabolic process (IEA)
Domains: 3-hydroxyacyl-CoA dehydrogenase; 3-hydroxyacyl-CoA dehydrogenase, C-terminal; 3-hydroxyacyl-CoA dehydrogenase, NAD binding; 3-hydroxyacyl-CoA dehydrogenase, conserved site; 6-phosphogluconate dehydrogenase, C-terminal-like; Dehydrogenase, multihelical; NAD(P)-binding domain

Name of this entry: cryl1, crystallin, lambda 1 (Danio rerio).